Reaction: UDP + D-GlcA-beta-(1->2)-D-Man-alpha-(1->3)-D-Glc-beta-(1->4)-D-Glc-alpha-1-diphospho-ditrans,octacis-undecaprenol = UDP-alpha-D-glucuronate + D-Man-alpha-(1->3)-D-Glc-beta-(1->4)-D-Glc-alpha-1-diphospho-ditrans,octacis-undecaprenol
Mass and charge balanced.
Compounds:
- UDP (MNXM1102128; chebi:58223), C9H11N2O12P2, charge -3, SMILES O=C1C=CN([C@@H]2O[C@H](COP(=O)([O-])OP(=O)([O-])[O-])[C@@H](O)[C@H]2O)C(=O)N1
- D-GlcA-beta-(1->2)-D-Man-alpha-(1->3)-D-Glc-beta-(1->4)-D-Glc-alpha-1-diphospho-ditrans,octacis-undecaprenol (MNXM1371512; keggC:C19854), C79H130O28P2, charge 0, SMILES CC(C)=CCC/C(C)=C/CC/C(C)=C/CC/C(C)=C\CC/C(C)=C\CC/C(C)=C\CC/C(C)=C\CC/C(C)=C\CC/C(C)=C\CC/C(C)=C\CC/C(C)=C\COP(=O)(O)OP(=O)(O)O[C@H]1O[C@H](CO)[C@@H](O[C@@H]2O[C@H](CO)[C@@H](O)[C@H](O[C@H]3O[C@H](CO)[C@@H](O)[C@H](O)[C@@H]3O[C@@H]3O[C@H](C(=O)O)[C@@H](O)[C@H](O)[C@H]3O)[C@H]2O)[C@H](O)[C@H]1O
- UDP-alpha-D-glucuronate (MNXM1104890; chebi:58052), C15H19N2O18P2, charge -3, SMILES O=C1C=CN([C@@H]2O[C@H](COP(=O)([O-])OP(=O)([O-])O[C@H]3O[C@H](C(=O)[O-])[C@@H](O)[C@H](O)[C@H]3O)[C@@H](O)[C@H]2O)C(=O)N1
- D-Man-alpha-(1->3)-D-Glc-beta-(1->4)-D-Glc-alpha-1-diphospho-ditrans,octacis-undecaprenol (MNXM1371508; keggC:C19855), C73H122O22P2, charge 0, SMILES CC(C)=CCC/C(C)=C/CC/C(C)=C/CC/C(C)=C\CC/C(C)=C\CC/C(C)=C\CC/C(C)=C\CC/C(C)=C\CC/C(C)=C\CC/C(C)=C\CC/C(C)=C\COP(=O)(O)OP(=O)(O)O[C@H]1O[C@H](CO)[C@@H](O[C@@H]2O[C@H](CO)[C@@H](O)[C@H](O[C@H]3O[C@H](CO)[C@@H](O)[C@H](O)[C@@H]3O)[C@H]2O)[C@H](O)[C@H]1O

The same reaction in each source database:
- KEGG: UDP-glucuronate + D-Man-alpha-(1->3)-D-Glc-beta-(1->4)-D-Glc-alpha-1-diphospho-ditrans,octacis-undecaprenol <=> UDP + D-GlcA-beta-(1->2)-D-Man-alpha-(1->3)-D-Glc-beta-(1->4)-D-Glc-alpha-1-diphospho-ditrans,octacis-undecaprenol

Names: UDP-glucuronate:D-Man-alpha-(1->3)-D-Glc-beta-(1->4)-D-Glc-alpha-1-diphospho-ditrans,octacis-undecaprenol beta-1,2-glucuronyltransferase; D-Man-alpha-(1->3)-D-Glc-beta-(1->4)-D-Glc-alpha-1-diphosphoundecaprenol 2-beta-glucuronosyltransferase
EC numbers: 2.4.1.264 (D-Man-alpha-(1->3)-D-Glc-beta-(1->4)-D-Glc-alpha-1-diphosphoundecaprenol 2-beta-glucuronosyltransferase)
Source identifiers: KEGG R09732
MetaNetX MNXR198043
